Reaction: H2O2 + Nitrite + N(alpha)-t-Butoxycarbonyl-L-tryptophanyl-glycineethylester <-> H2O + Nitro compound (SABIO-RK)
MetaNetX Reaction: MNXR132775

Armoracia rusticana: peroxidase (EC 1.11.1.7), PRXC3 (P17180), HRPA2 (P80679), PRXC1B (P15232), PRXC2 (P17179), HRPE5 (P59121), HRPN (Q42517), PRXC1A (P00433). Source: Peroxidase catalyzed nitration of tryptophan derivatives. Mechanism, products and comparison with chemical nitrating agents (PMID 15206949).
  - Nitrite + N(alpha)-t-Butoxycarbonyl-L-tryptophanyl-glycineethylester + H2O2 => Nitro compound + H2O
  values for wildtype, pH 7.5, 25.0 °C: Km(N(alpha)-t-Butoxycarbonyl-L-tryptophanyl-glycineethylester) 0.001 M, kcat(N(alpha)-t-Butoxycarbonyl-L-tryptophanyl-glycineethylester) 1.5 s^-1, kcat/Km(N(alpha)-t-Butoxycarbonyl-L-tryptophanyl-glycineethylester) 1400 M^-1 s^-1
Armoracia rusticana: peroxidase (EC 1.11.1.7), HRPE5 (P59121), HRPN (Q42517), PRXC3 (P17180), PRXC1A (P00433), PRXC2 (P17179), HRPA2 (P80679), PRXC1B (P15232). Source: Peroxidase catalyzed nitration of tryptophan derivatives. Mechanism, products and comparison with chemical nitrating agents (PMID 15206949).
  - H2O2 + Nitrite + N(alpha)-t-Butoxycarbonyl-L-tryptophanyl-glycineethylester => H2O + Nitro compound; rate law Michaelis-Menten; pH 7.5, 25 °C; kcat 1.5 ± 0.2 s^-1, concentration(Nitrite) 0.45 M, kcat/Km(N(alpha)-t-Butoxycarbonyl-L-tryptophanyl-glycineethylester) 1400 ± 100 M^-1 s^-1, concentration(N(alpha)-t-Butoxycarbonyl-L-tryptophanyl-glycineethylester) 0.0001 to 0.0013 M, concentration(H2O2) 0.0008 M, Km(N(alpha)-t-Butoxycarbonyl-L-tryptophanyl-glycineethylester) 0.001 ± 0.0001 M, concentration(unknown compound) 1e-06 M
Bos taurus: peroxidase (EC 1.11.1.7), LPO (P80025). Source: Peroxidase catalyzed nitration of tryptophan derivatives. Mechanism, products and comparison with chemical nitrating agents (PMID 15206949).
  - Nitrite + N(alpha)-t-Butoxycarbonyl-L-tryptophanyl-glycineethylester + H2O2 => H2O + Nitro compound; tissue milk; rate law Michaelis-Menten; pH 7.5, 25 °C; Km(N(alpha)-t-Butoxycarbonyl-L-tryptophanyl-glycineethylester) 0.00026 ± 5e-05 M, concentration(N(alpha)-t-Butoxycarbonyl-L-tryptophanyl-glycineethylester) 5e-05 to 0.0008 M, concentration(H2O2) 0.0008 M, kcat 16 ± 1 s^-1, concentration(Nitrite) 0.05 M, concentration(unknown compound) 1e-07 M, kcat/Km(N(alpha)-t-Butoxycarbonyl-L-tryptophanyl-glycineethylester) 6.2e+04 ± 7000 M^-1 s^-1
  - N(alpha)-t-Butoxycarbonyl-L-tryptophanyl-glycineethylester + Nitrite + H2O2 => Nitro compound + H2O; tissue milk; concentration(Enzyme) 1e-07 M, rate const. 1700 ± 300 M^-1 s^-1, concentration(N(alpha)-t-Butoxycarbonyl-L-tryptophanyl-glycineethylester) 0.0008 M, concentration(H2O2) 0.0008 M, concentration(Nitrite) 0.003 to 0.042 M